Type: chemical
Organism: Homo sapiens

Targets:
1. [this chemical] down-regulates PI3K (complex) by chemical inhibition. Other
2. [this chemical] down-regulates PIK3CA by chemical inhibition. Other

Regulator: (2S)-N1-[5-(2-tert-butyl-4-thiazolyl)-4-methyl-2-thiazolyl]pyrrolidine-1,2-dicarboxamide
Identifier: CHEBI:91449